MNXR165856: unspecific monooxygenase

Reaction: an organic molecule + reduced [NADPH--hemoprotein reductase] + O2 = oxidized [NADPH--hemoprotein reductase] + an alcohol + H2O
Not balanced or not checked.
Compounds:
- an organic molecule (MNXM1089525; chebi:142491), H4*, charge 0, SMILES [H][*]([H])([H])[H]
- reduced [NADPH--hemoprotein reductase] (MNXM1090405; rheaG:11964)
- O2 (MNXM735438; chebi:15379), O2, charge 0, SMILES O=O
- oxidized [NADPH--hemoprotein reductase] (MNXM1090406; rheaG:11965)
- an alcohol (named as in the source reaction)
- H2O (WATER; mnx:WATER), H2O, charge 0, SMILES [H]O[H]
EC numbers: 1.14.14.1 (unspecific monooxygenase)

The same reaction in each source database:
- Rhea 17149: an organic molecule + reduced [NADPH--hemoprotein reductase] + O2 = an alcohol + oxidized [NADPH--hemoprotein reductase] + H2O + H(+)
